sms (ZFIN:ZDB-GENE-040625-150)
Organism: Danio rerio
Type: Gene Ontology causal activity model

Annotated activities:
- sms acts causally upstream of or within spermine biosynthetic process [PMID 27215328]
Other statements:
- sms has no recorded location [GO_REF:0000015]